inhibition, EKR1/2 signaling pathway
Key event 2207, AOP-Wiki

Level of organisation: Cellular
Upstream events: Antagonism, Estrogen receptor
Downstream events: Aberrant, synaptic formation and plasticity

Part of:
- Estrogen antagonism leading to increased risk of autism-like behavior (AOP 522, as key event)